Organism: Pseudomonas savastanoi pv. phaseolicola (strain 1448A / Race 6) (Pseudomonas syringae pv. phaseolicola (strain 1448A / Race 6))

Sub-pathway: 1-deoxy-D-xylulose 5-phosphate from D-glyceraldehyde 3-phosphate and pyruvate
Step 1 of 1: 1-deoxy-D-xylulose-5-phosphate synthase, gene dxs (PSPPH_0599), UniProt Q48NX0, EC 2.2.1.7
  D-glyceraldehyde 3-phosphate + pyruvate + H(+) = 1-deoxy-D-xylulose 5-phosphate + CO2 [RHEA:12605]
  Cofactors: Mg(2+), thiamine diphosphate
  Function: Catalyzes the acyloin condensation reaction between C atoms 2 and 3 of pyruvate and glyceraldehyde 3-phosphate to yield 1-deoxy-D-xylulose-5-phosphate (DXP).
  Evidence for the pathway: by sequence model

Pathway: 1-deoxy-D-xylulose 5-phosphate biosynthesis (metabolic intermediate biosynthesis) in Pseudomonas savastanoi pv. phaseolicola (strain 1448A / Race 6) (Pseudomonas syringae pv. phaseolicola (strain 1448A / Race 6)).
